Compound: beta-D-Glucose 6-phosphate
KEGG compound C01172

## Properties
- Formula: C6H13O9P
- Exact mass: 260.0297
- Mol weight: 260.14

## Reactions
- ATP + beta-D-Glucose <=> ADP + beta-D-Glucose 6-phosphate (R01600, EC 2.7.1.1, 2.7.1.2)
- Polyphosphate + beta-D-Glucose <=> Polyphosphate + beta-D-Glucose 6-phosphate (R02187, EC 2.7.1.63)
- beta-D-Glucose 1-phosphate <=> beta-D-Glucose 6-phosphate (R02728, EC 5.4.2.6)
- beta-D-Glucose 6-phosphate + NADP+ <=> D-Glucono-1,5-lactone 6-phosphate + NADPH + H+ (R02736, EC 1.1.1.363, 1.1.1.49)
- alpha-D-Glucose 6-phosphate <=> beta-D-Glucose 6-phosphate (R02739, EC 5.1.3.15, 5.3.1.9)
- beta-D-Glucose 6-phosphate <=> beta-D-Fructose 6-phosphate (R03321, EC 5.3.1.9)
- Arbutin 6-phosphate + H2O <=> Hydroquinone + beta-D-Glucose 6-phosphate (R05133, EC 3.2.1.86)
- Salicin 6-phosphate + H2O <=> Salicyl alcohol + beta-D-Glucose 6-phosphate (R05134, EC 3.2.1.86)
- beta-D-Glucose + ADP <=> beta-D-Glucose 6-phosphate + AMP (R09086, EC 2.7.1.147)
- beta-D-Glucose 6-phosphate + NAD+ <=> D-Glucono-1,5-lactone 6-phosphate + NADH + H+ (R10907, EC 1.1.1.363, 1.1.1.388)

## Pathways
- Glycolysis / Gluconeogenesis (map00010)
- Pentose phosphate pathway (map00030)
- Metabolic pathways (map01100)
- Biosynthesis of secondary metabolites (map01110)
- Microbial metabolism in diverse environments (map01120)
- Carbon metabolism (map01200)
- AMPK signaling pathway (map04152)
- Glucagon signaling pathway (map04922)

## Modules
- Pentose phosphate pathway (Pentose phosphate cycle) (M00004)
- Pentose phosphate pathway, oxidative phase, glucose-6P => ribulose-5P (M00006)
- Entner-Doudoroff pathway, glucose-6P => glyceraldehyde-3P + pyruvate (M00008)

## Cross-references
- PubChem: 4399
- ChEBI: 17719
- PDB-CCD: BG6[PDBj]
- J-GLOBAL: J396.144C
